EC 3.2.1.76: L-iduronidase (BRENDA) (part 2 of 4)
Reaction: O-(alpha-L-iduronic acid)-(1-4)-D-O-(alpha glucosamine 6-sulfate)-(1-4)-L-O-(alpha-L-iduronic acid)-D-O-2,5-anhydro-mannitol 6-sulfate + H2O = D-O-(alpha glucosamine 6-sulfate)-(1-4)-L-O-(alpha-L-iduronic acid)-D-O-2,5-anhydro-mannitol 6-sulfate + alpha-L-iduronic acid

IC50:
- 0.0122 mM for (1R,2S,3S,4R,5S,6R)-7-(8-azidooctyl)-5-(hydroxymethyl)-7-azabicyclo[4.1.0]heptane-2,3,4-triol (pH and temperature not specified in the publication); Homo sapiens [Cheng 2018]
- 0.0406 mM for (1R,2R,3R,4S,5S,6R)-7-(8-azidooctyl)-3,4,5-trihydroxy-7-azabicyclo[4.1.0]heptane-2-carboxylic acid (pH and temperature not specified in the publication); Homo sapiens [Cheng 2018]
- 0.0581 mM for 2-[(1E,3E,5E)-5-[1-(6-[[(1-[8-[(1R,2R,3R,4S,5S,6R)-2-carboxy-3,4,5-trihydroxy-7-azabicyclo[4.1.0]heptan-7-yl]octyl]-1H-1,2,3-triazol-4-yl)methyl]amino]-6-oxohexyl)-3,3-dimethyl-1,3-dihydro-2H-indol-2-ylidene]penta-1,3-dien-1-yl]-1,3,3-trimethyl-3H-indol-1-ium (pH and temperature not specified in the publication); Homo sapiens [Cheng 2018]
- 0.0651 mM for (1R,2R,3R,4S,5S,6R)-3,4,5-trihydroxy-7-[8-[4-([[6-([5-[(3aS,4S,6aR)-2-oxohexahydro-1H-thieno[3,4-d]imidazol-4-yl]pentanoyl]amino)hexanoyl]amino]methyl)-1H-1,2,3-triazol-1-yl]octyl]-7-azabicyclo[4.1.0]heptane-2-carboxylic acid (pH and temperature not specified in the publication); Homo sapiens [Cheng 2018]

KM:
- Michaelis-Menten kinetics; Mus musculus [Ou 2014]
- kinetics of wild-type and mutant enzymes, overview; Homo sapiens [Yogalingam 2004]
- 0.001 mM for IdoA-GlcNAc6S-IdoA2S-anM6S (pH 3.3); Homo sapiens [Freeman 1992]
- 0.001 mM for IdoA-GlcNH6S-IdoA2S-anM6S (pH 3); Homo sapiens [Freeman 1992]
- 0.001 mM for IdoA-GlcNS6S-IdoA2S-anM6S (pH 3.6); Homo sapiens [Freeman 1992]
- 0.002 mM for 2,5-anhydro-4-O-alpha-L-idopyranuronosyl-D-mannitol 6-sulfate (pH 2.7); Homo sapiens [Freeman 1992]
- 0.002 mM for IdoA-GlcNS6S-IdoA2S-anM6S (pH 4.8); Homo sapiens [Freeman 1992]
- 0.003 mM for IdoA-GlcNAc6S-IdoA2S-anM6S (pH 4.8); Homo sapiens [Freeman 1992]
- 0.01 mM for 2,5-anhydro-4-O-alpha-L-idopyranuronosyl-D-mannitol 6-sulfate (pH 4.8); Homo sapiens [Freeman 1992]
- 0.015 mM for 4-methylumbelliferyl-alpha-L-iduronide (pH 4.5, 37°C); Homo sapiens [Nieman 2003]
- 0.016 mM for 2,5-anhydro-3-O-alpha-L-idopyranuronosyl-D-mannitol (pH 4.8); Homo sapiens [Freeman 1992]
- 0.02 mM for 2,5-anhydro-3-O-alpha-L-idopyranuronosyl-D-mannitol (pH 3); Homo sapiens [Freeman 1992]
- 0.031 mM for 4-methylumbelliferyl alpha-L-iduronide (pH 4.2, 32°C, recombinant wild-type enzyme); Homo sapiens [Yogalingam 2004]
- 0.04 mM for 4-methylumbelliferyl-alpha-L-iduronide (pH 4.8); Homo sapiens [Freeman 1992]
- 0.07 mM for 4-methylumbelliferyl-alpha-L-iduronide; Sus scrofa [Ohshita 1989]
- 0.08 mM for alpha-L-iduronosyl-(1->3)-2,5-anhydro-D-talitol 4-sulfate; Homo sapiens [Clements 1985b]
- 0.09 mM for 4-methylumbelliferyl-alpha-L-iduronide; Homo sapiens [Rome 1982]
- 0.1 mM for 4-methylumbelliferyl-alpha-L-iduronide (pH 2.8); Homo sapiens [Freeman 1992]
- 0.12 mM for 2,5-anhydro-4-O-alpha-L-idopyranuronosyl-D-mannitol 6-sulfate; Homo sapiens [Clements 1985b]
- 0.12 mM for 4-methylumbelliferyl alpha-L-iduronide (recombinant enzyme, at pH 3.5 and 37°C); Homo sapiens [Cardon 2019]
- 0.13 mM for 4-methylumbelliferyl alpha-L-iduronide (Aldurazyme, at pH 3.5 and 37°C); Homo sapiens [Cardon 2019]
- 0.14 mM for 2,5-anhydro-3-O-alpha-L-idopyranuronosyl-D-mannitol; Homo sapiens [Clements 1985b]
- 0.18 mM for 4-methylumbelliferyl-alpha-L-iduronide; Homo sapiens [Kakkis 1994]
- 0.2 mM for phenyl alpha-L-iduronide; Rattus norvegicus [Weissmann 1972]
- 0.21 mM for 4-methylumbelliferyl-alpha-L-iduronide (pH 2.8, 37°C, enzyme from healthy individuals in the presence of 10 mM CuCl2l); Homo sapiens [Mandelli 2002b]
- 0.22 mM for 4-methylumbelliferyl-alpha-L-iduronide (pH 2.8, 37°C, enzyme from healthy individuals); Homo sapiens [Mandelli 2002b]
- 0.3 mM for 4-methylumbelliferyl alpha-L-iduronide (pH 5.8, 37°C, recombinant enzyme); Homo sapiens [Prince 2004]
- 0.31 mM for phenyl alpha-L-iduronide (L-iduronidase II); Homo sapiens [Shapiro 1976]
- 0.38 mM for 4-methylumbelliferyl-alpha-L-iduronide (37°C, enzyme from mucopolysaccharidosis patients group II); Homo sapiens [Mandelli 2002a]
- 0.45 mM for 4-methylumbelliferyl-alpha-L-iduronide; Bos taurus [Kosaka 1980]
- 0.45 mM for phenyl alpha-L-iduronide (L-iduronidase I); Homo sapiens [Shapiro 1976]
- 0.48 mM for 4-methylumbelliferyl-alpha-L-iduronide (pH 2.8, 37°C, enzyme from healthy individuals in the presence of 20 mM EDTA); Homo sapiens [Mandelli 2002b]
- 0.49 mM for 4-methylumbelliferyl-alpha-L-iduronide (37°C, enzyme from mucopolysaccharidosis patients group I); Homo sapiens [Mandelli 2002a]
- 0.53 mM for 4-nitrophenyl-alpha-L-idopyranosiduronate (pH 4.5, 37°C); Homo sapiens [Nieman 2003]
- 0.6 mM for 4-methylumbelliferyl-alpha-L-iduronide (37°C, enzyme from healthy individuals); Homo sapiens [Mandelli 2002a]
- 0.81 mM for 4-methylumbelliferyl-alpha-L-iduronide (pH 2.8, 37°C, enzyme from healthy individuals in the presence of 0.1 M NaCl); Homo sapiens [Mandelli 2002b]
- 0.82 mM for 4-methylumbelliferyl-alpha-L-iduronide; Homo sapiens [Clements 1985b]
- 1.48 mM for 4-methylumbelliferyl alpha-L-iduronide (at pH 2.8 and 37°C); Homo sapiens [Breier 2017]
- 1.5 mM for phenyl alpha-L-iduronide; Homo sapiens [Rome 1978, Rome 1982]
- 1.92 mM for 4-methylumbelliferyl-alpha-L-iduronide; Homo sapiens [Freeman 1992]
- 9 mM for anhydromannitol iduronide; Homo sapiens [Rome 1978, Rome 1982]

kcat:
- 0.83 s-1 for 5-fluoro-alpha-L-idopyranosyluronic acid fluoride (pH 4.5, 37°C); Homo sapiens [Nieman 2003]
- 11.8 s-1 for 4-methylumbelliferyl alpha-L-iduronide (recombinant enzyme, at pH 3.5 and 37°C); Homo sapiens [Cardon 2019]
- 9.4 s-1 for 4-methylumbelliferyl alpha-L-iduronide (Aldurazyme, at pH 3.5 and 37°C); Homo sapiens [Cardon 2019]

Specific activity:
- specific activity in healthy individuals was found to be higher than specific activity in mucopolysaccharidosis patients group I but similar with mucopolysaccharidosis patients group II; Homo sapiens [Mandelli 2002a]
- 0.0000014-0.000027 µmol/min/mg (mucopolysaccharidosis type I mutant enzymes, immunocapture-enriched from skin fibroblast); Homo sapiens [Yogalingam 2004]
- 0.000005-0.00011 µmol/min/mg (activity levels from the same specimens of heterozygous mice vary greatly with different substrate concentrations of 4-methylumbelliferyl-alpha-L-iduronide, comparison of activities in livers at 15 different concentrations, overview. pH and temperature not specified in the publication); Mus musculus [Ou 2014]
- 0.00003-0.000093 µmol/min/mg (wild-type enzyme, immunocapture-enriched from skin fibroblast); Homo sapiens [Yogalingam 2004]
- 0.0006 µmol/min/mg (recombinant wild-type enzyme, CHO cells); Homo sapiens [Yogalingam 2004]
- 0.0029 µmol/min/mg (recombinant enzyme, using 4-methylumbelliferyl-alpha-L-iduronide as a substrate); Homo sapiens [Downing 2006]
- 0.0033-0.0053 µmol/min/mg (wild-type cell lines, pH not specified in the publication, 37°C); Homo sapiens [Oussoren 2013]
- 0.018 µmol/min/mg (native enzyme, using 4-methylumbelliferyl-alpha-L-iduronide as a substrate); Homo sapiens [Chen 2006]
- 0.03 µmol/min/mg (recombinant enzyme, using 4-methylumbelliferyl-alpha-L-iduronide as a substrate); Homo sapiens [Chen 2006]
- 0.3 µmol/min/mg (recombinant mutant G265R, CHO cells); Homo sapiens [Yogalingam 2004]
- 0.6 µmol/min/mg (recombinant wild-type enzyme, CHO cells); Homo sapiens [Yogalingam 2004]
- 1.5 µmol/min/mg (recombinant mutant A79V, CHO cells); Homo sapiens [Yogalingam 2004]
- 109 µmol/min/mg (membrane associated form); Homo sapiens [Schuchmann 1984b]
- 126000 µmol/min/mg; Canis sp. [Stoltzfus 1992]
- 16 µmol/min/mg (phenyl alpha-L-iduronide as substrate); Homo sapiens [Rome 1978]
- 2.08 µmol/min/mg; Homo sapiens [Clements 1985a]
- 2.1 µmol/min/mg (recombinant mutant L238Q, CHO cells); Homo sapiens [Yogalingam 2004]
- 2.9 µmol/min/mg (recombinant mutant F602I, CHO cells); Homo sapiens [Yogalingam 2004]
- 250 µmol/min/mg; Homo sapiens [Rome 1982]
- 270 µmol/min/mg (anhydromannitol iduronide as substrate); Homo sapiens [Rome 1978]
- 32 µmol/min/mg (purified recombinant enzyme expressed from Brassica napus seeds); Homo sapiens [Galpin 2010]
- 34.9 µmol/min/mg; Sus scrofa [Ohshita 1989]
- 39.7 µmol/min/mg (purified recombinant enzyme expressed from Nicotiana tabacum seeds); Homo sapiens [Galpin 2010]
- 4.8 µmol/min/mg (recombinant mutant H82Q, CHO cells); Homo sapiens [Yogalingam 2004]
- 50 µmol/min/mg; Homo sapiens [Clements 1989]
- 5000-10000 µmol/min/mg; Homo sapiens [Kakkis 1994]
- 6.7 µmol/min/mg (recombinant mutant S423R, CHO cells); Homo sapiens [Yogalingam 2004]
- 87.5 µmol/min/mg (soluble form); Homo sapiens [Schuchmann 1984b]

Function:
- the enzyme uses its own N-glycan as a substrate binding and catalytic module. The mannose residue of the N-glycan attached to N372 constitutes a part of the substrate-binding pocket and interacts directly with a substrate. The kinetics of native and deglycosylated hIDUA suggest that the N-glycan is also involved in catalytic processes. Concanavalin A pull-down assay shows that PNGase F-resistant N-glycans are essential for the enzyme activity. Enzyme and substrate binding site structures and enzyme-substrate interaction analysis, overview; Homo sapiens [Maita 2013]
- evolution (the enzyme belongs to glycoside hydrolase family 39, GH39); Homo sapiens [Maita 2013]
- evolution (the enzyme belongs to the glycosyl hydrolase family 39, GH39); Homo sapiens [Maita 2012]
- malfunction (deficiency of the enzyme leads to progressive accumulation of glycosaminoglycans, dermatan and heparan sulfate, in all organs and tissues, mucopolysccharidosis I is a lysosomal storage disorder that results from deficiency in the lysosomal enzyme alpha-L-iduronidase. Infusions of intravenous enzyme improves hepatosplenomegaly, pulmonary function, ambulation, jointmobility, cardiac function, and cognitive and neuroradiological progress); Homo sapiens [Jung 2013]
- malfunction (enzyme deficiency causes mucopolysaccharidosis I, MCS I); Homo sapiens [Fu 2009]
- malfunction (enzyme deficiency causes mucopolysaccharidosis type I, patients with MPS I developmental retardation, gross facial features, an enlarged and deformed skull, a small stature, corneal opacities, hepatosplenomegaly, valvular heart defects, thick skin, joint contractures and hernias); Homo sapiens [Maita 2012]
- malfunction (enzyme dysfunction causes accumulation of dermatan/heparan sulfate leading to mucopolysaccharidosis type I. The defect of the enzyme leads to excess storage of dermatan/heparan sulfate and causes a systemic disorder, MPS I, involving progressive mental retardation, gross facial features, an enlarged and deformed skull, a small stature, corneal opacities, hepatosplenomegaly, valvular heart defects, thick skin, joint contractures, and hernias); Homo sapiens [Maita 2013]
- malfunction (mucopolysaccharidosis I is an autosomal recessive lysosomal storage disease due to deficient alpha-L-iduronidase activity. It results in the accumulation of the glycosaminoglycans heparan and dermatan sulfate and leads to several clinical manifestations); Homo sapiens [Baldo 2012]
- malfunction (mucopolysaccharidosis type I arises from a deficiency in the alpha-L-iduronidase enzyme); Homo sapiens [Sun 2011]
- malfunction (mucopolysaccharidosis type I is caused by a deficiency in lysosomal alpha-L-iduronidase activity); Homo sapiens, Felis catus [Vite 2011]
- malfunction (mucopolysaccharidosis type I is caused by the deficient activity of the enzyme); Homo sapiens [Breier 2017]
- malfunction (mucopolysaccharidosis type I, MPS I, is an autosomal recessively inherited lysosomal storage disorder caused by the lack of alpha-L-iduronidase which leads to accumulation of glycosaminoglycans in the lysosome, genotyping of cell lines with residual enzyme activity, overview); Homo sapiens [Oussoren 2013]
- malfunction (mutations in the IDUA gene cause mucopolysaccharidosis type I, MPS I, a progressive multisystem disorder); Homo sapiens [Valayannopoulos 2010]
- malfunction (mutations in the IDUA gene cause mucopolysaccharidosis type I, MPS I, a progressive multisystem disorder with features ranging over a continuum from mild to severe which is inherited in an autosomal recessive manner); Homo sapiens [Kasper 2010]
- physiological function (the enzyme is involved in the degradation of the glycosaminoglycans dermatan sulfate and heparan sulfate); Homo sapiens [Oussoren 2013]

Expression:
- up-regulated (following three repeat intrathecal administrations of 0.1 mg/kg recombinant human alpha-L-iduronidase or placebo on days 1, 4 or 5, and 9, two days after the final intrathecal injection, the mean tissue alpha-L-iduronidase activity in the brains of the two treated animals are approximately 3times higher than the activity found in normal cat brains and remains higher than untreated mucopolysaccharidosis type I brain at 1 month before returning to near-baseline levels after 2 months); Felis catus [Vite 2011]

Localisation:
- extracellular (with transfected CHO-K1 cells less than 10% of enzyme is found to be secreted into the medium); Homo sapiens [Hein 2003]
- lysosome; Rattus norvegicus, Homo sapiens, Felis catus [Weissmann 1972, Hein 2003, Mandelli 2002b, Brooks 2001, Prince 2004, Laradi 2005, Hein 2004, Rempel 2005, Chen 2006, Chung 2007, Boado 2009, Fu 2009, Vite 2011, Maita 2012, Baldo 2012, Oussoren 2013, Maita 2013, Cheng 2018, Artola 2018, Cardon 2019]
- membrane; Sus scrofa, Homo sapiens [Ohshita 1989, Schuchmann 1984b]
- soluble; Homo sapiens [Schuchmann 1984b]

Source tissue:
- AML-12 cell; Mus musculus [Wang 2008]
- amniotic fluid; Homo sapiens [Hall 1993]
- brain; Homo sapiens, Felis catus [Stewart 1997, Chen 2006, Vite 2011, Jung 2013]
- brain (low activity); Sus scrofa [Sakuda 1990]
- colon (moderate activity); Sus scrofa [Sakuda 1990]
- commercial preparation (purified recombinant enzyme); Homo sapiens [Belichenko 2005]
- commercial preparation (recombinant enzyme expressed in CHO cells); Homo sapiens [Maita 2012, Maita 2013]
- diaphragm (low activity); Sus scrofa [Sakuda 1990]
- fibroblast; Homo sapiens [Matalon 1971, Hall 1993, Shapiro 1976, Myerowitz R.; Neufeld 1981, Schuchmann 1984a, Brooks 1992, Prince 2004, Oussoren 2013]
- heart (low activity); Sus scrofa [Sakuda 1990]
- hepatocyte; Mus musculus [Wang 2008]
- ileum (moderate activity); Sus scrofa [Sakuda 1990]
- iliopsoas muscle (low activity); Sus scrofa [Sakuda 1990]
- kidney; Homo sapiens [Rome 1978, Clements 1989, Rome 1982]
- kidney (high activity); Sus scrofa [Sakuda 1990]
- leukocyte; Homo sapiens [Mandelli 2002a, Kloska 2005]
- liver; Homo sapiens, Rattus norvegicus, Sus scrofa, Bos taurus [Matalon 1971, Weissmann 1972, Clements 1989, Ohshita 1989, Clements 1985a, Clements 1985b, Kosaka 1980, Freeman 1992, Prince 2004]
- liver (heterozygous mice); Mus musculus [Ou 2014]
- liver (high activity); Sus scrofa [Sakuda 1990]
- lung; Homo sapiens [Clements 1989, Schuchmann 1984b]
- lung (moderate activity); Sus scrofa [Sakuda 1990]
- lymph node (moderate activity); Sus scrofa [Sakuda 1990]
- neuron; Homo sapiens [Chen 2006]
- pancreas (moderate activity); Sus scrofa [Sakuda 1990]
- preputial gland; Rattus norvegicus [Kosaka 1980]
- skin; Homo sapiens, Rattus norvegicus [Matalon 1971, Weissmann 1972, Hall 1993]
- skin (low activity); Sus scrofa [Sakuda 1990]
- skin fibroblast; Homo sapiens [Baldo 2012]
- skin fibroblast (from healthy humans and mucopolysaccharidosis type I patients); Homo sapiens [Yogalingam 2004]
- spleen (high activity); Sus scrofa [Sakuda 1990]
- stomach (moderate activity); Sus scrofa [Sakuda 1990]
- testis; Canis sp. [Stoltzfus 1992]
- urine; Homo sapiens [Rome 1982]

Post-translational modification:
- glycoprotein; Homo sapiens, Sus scrofa [Rome 1978, Ohshita 1989, Rome 1982]
- glycoprotein (N-glycosylation at N110, N190, N336, N372, N415, and N451 in subunit A, and at N110, N190, N336, N372, N415, and N451 in subunit B, glycan structures, overview. The enzyme uses its own N-glycan as a substrate binding and catalytic module. The mannose residue of the N-glycan attached to N372 constitutes a part of the substrate-binding pocket and interacts directly with a substrate. The kinetics of native and deglycosylated hIDUA suggest that the N-glycan is also involved in catalytic processes. Deglycosylation of the enzyme with endoglycosidase H, but not peptide-N-glycosidase F, reduces the enzyme's activity. Concanavalin A pull-down assay shows that PNGase F-resistant N-glycans are essential for the enzyme activity); Homo sapiens [Maita 2013]
- glycoprotein (N-glycosylation, deglycoslyation b peptide N-glycosidase F from Flavobacterium meningosepticum and neuraminidase from Clostridium perfringens. The N-glycan pools consists of oligomannosidic glycans (mainly Man7, Man8, Man9 as well as Man9 + Glc), complex type glycans with up to three antennae. Sialylation as well as fucosylation are observed on almost all complex type glycans); Homo sapiens [Jung 2013]
- glycoprotein (contains glucosamine); Homo sapiens [Shapiro 1976]
- glycoprotein (oligomannose 7-bisphosphate is bound to the enzyme, with a much higher amount on the recombinant wild-type enzyme compared to the recombinant RAP fusion enzyme); Homo sapiens [Prince 2004]
- glycoprotein (six potential N-glycosylation sites); Homo sapiens [Maita 2012]
- glycoprotein (the enzyme has 6 N-glycosylation sites); Homo sapiens [Cardon 2019]
- glycoprotein (the enzyme is N-glycosylated. The carboxy-terminal endoplasmic reticulum-retention motif, SEKDEL, influences the N-linked glycosylation of the recombinant enzyme); Homo sapiens [Galpin 2010]
- phosphoprotein (phosphorylations on S59 and S482, phosphatase treatment); Homo sapiens [Jung 2013]
- proteolytic modification; Homo sapiens [Myerowitz R.; Neufeld 1981, Unger 1994, Brooks 1992]
- proteolytic modification (84000Da to 69000Da); Homo sapiens [Kakkis 1994]
- side-chain modification (N-linked oligosaccharides); Homo sapiens [Brooks 2001]
- side-chain modification (histidine methylation at H572); Homo sapiens [Jung 2013]

Variants:
- ability of recombinant baby hamster kidney cells transfected with human IDUA cDNA in correcting skin fibroblasts from mucopolysaccharidosis I patients in vitro, after encapsulation in alginate microcapsules, overview. The cells use the mannose-6-phosphate receptor to internalize the recombinant enzyme; Homo sapiens [Baldo 2012]
- construction of a protein mutant AGT-181, that is a genetically engineered fusion protein of human iduronidase and a chimeric monoclonal antibody against the human insulin receptor. The mutant AG-181 is administered to Maccaca mulatta, chronic AGT-181 dosing does not result in toxicity at any dose, and causes no changes in organ histology, no change in plasma or cerebrospinal fluid glucose, and no significant immune response. AGT-181 is rapidly removed from plasma, but shows iduronidase enzyme activity; Homo sapiens [Boado 2009]
- construction of knockout mice from C57BL/6 parents; Mus musculus [Ou 2014]
- diverse missense mutations of the human enzyme's core, surface, and active site are correlated to the development of the lysosomal storage disorder mucopolysaccharidosis type I, MPSI, structural implications, detailed overview; Homo sapiens [Rempel 2005]
- exploitation of alternative receptor systems that are independent of glycosylation but allow for efficient delivery to the lysosome, fusions of the human lysosomal enzyme with the receptor-associated protein, RAP, are efficiently endocytosed by lysosomal storage disorder patient fibroblasts, rat C6 glioma cells, mouse C2C12 myoblasts, and recombinant CHO cells expressing individual members of the low-density lipoprotein receptor family, uptake of the fusion exceeds that of phosphorylated enzyme in all cases, uptake is mediated by oligosaccharide receptors including the cation-independent mannose 6-phosphate receptor and the mannose receptor, and is specifically mediated by members of the low-density lipoprotein receptor protein family and is followed by delivery of the fusions to the lysosome, stability or recombinant fusion enzymes, overview; Homo sapiens [Prince 2004]
- gene IDUA, screening and genotyping of nonsense, 4 missense, 1 deletion, and 2 splice site intron mutations in 10 MPS I patients, development and evaluation of a dHPLC screening method, overview; Homo sapiens [Kasper 2010]
- identification and molecular characterization of 14 different enzyme mutations and 13 different polymorphic changes present in 10 mucopolysaccharidosis type I patients undergoing enzyme replacement therapy; Homo sapiens [Yogalingam 2004]
- identification of naturally occurring mutations of residues Q70, W402, R268, Q400, Y343, W180 to premature stop codons, mutations are involved in development of the lysosomal storage disorder mucopolysaccharidosis type I, MPSI, natural stop codon read-through and clinical MPSI phenotype, overview; Homo sapiens [Hein 2004]
- mutations in the IDUA gene cause mucopolysaccharidosis type I, MPS I, a progressive multisystem disorder, phenotype with and without treatment with laronidase, overview; Homo sapiens [Valayannopoulos 2010]
- mutations in the IDUA gene cause mucopolysaccharidosis type I, MPS I, a progressive multisystem disorder, phenotypes, overview. Growth patterns in terms of body height, weight, head and chest circumference in patients with MPS I without treatment and after enzyme replacement therapy with alpha-L-iduronidase, overview; Homo sapiens [Tylki-Szymanska 2010b]
- nonsense mutation of residue Q70 is involved in the disease mucopolysaccharidosis type I, MPSI, changes in hair morphology of MPSI patients treated with recombinant human enzyme in enzyme replacement therapy, overview; Homo sapiens [Kloska 2005]
- over 100 disease-causing IDUA mutations identified in patients with mucopolysaccharidosis type I. Most common mutations that introduce premature stop codons are p.W402X and p.Q70X. Deficient IDUA activity results in the accumulation of dermatan and heparan sulfate in urine of affected individuals; Homo sapiens [Pastores 2008]
- 134del12 (homozygous genotype with only residual enzyme activity); Homo sapiens [Oussoren 2013]
- A160D (severe mucopolysaccharidosis type I phenotype); Homo sapiens [Sugawara 2008]
- A319V (attenuated mucopolysaccharidosis type I phenotype); Homo sapiens [Sugawara 2008]
- A327P (A327P/A327P and A327P/unknown, naturally occuring homozygous and indefinite mutant genotypes with only residual enzyme activity at 37°C); Homo sapiens [Oussoren 2013]
- A327P (homozygous genotype with only residual enzyme activity); Homo sapiens [Oussoren 2013]
- A327P (naturally occuring mutation in the IDUA gene from an MPS I patient); Homo sapiens [Kasper 2010]
- A327P (severe mucopolysaccharidosis type I phenotype); Homo sapiens [Sugawara 2008]
- A327P/R383H (a genotype with only residual enzyme activity); Homo sapiens [Oussoren 2013]
- A75T (severe mucopolysaccharidosis type I phenotype); Homo sapiens [Sugawara 2008]
- A79V (intermediate mucopolysaccharidosis type I phenotype); Homo sapiens [Sugawara 2008]
- A79V (naturally occurring mutation in the IDUA gene of a mucopolysaccharidosis type I patient, construction by site-directed mutagenesis for expression in CHO cells, the recombinant mutant shows about 2fold increased activity in CHO cell lysate and altered subcellular localization compared to the recombinant wild-type enzyme); Homo sapiens [Yogalingam 2004]
- A79V (the missense mutation is associated with mucopolysaccharidosis type I); Homo sapiens [Sun 2011]
- C205Y (attenuated mucopolysaccharidosis type I phenotype); Homo sapiens [Sugawara 2008]
- C577GfsX15 (naturally occuring mutation in the IDUA gene from an MPS I patient); Homo sapiens [Kasper 2010]
- D203N (the missense mutation is associated with mucopolysaccharidosis type I); Homo sapiens [Sun 2011]
- D315Y (naturally occuring mutation in the IDUA gene from an MPS I patient); Homo sapiens [Kasper 2010]
- D315Y (severe mucopolysaccharidosis type I phenotype); Homo sapiens [Sugawara 2008]
- D349Y (severe mucopolysaccharidosis type I phenotype); Homo sapiens [Sugawara 2008]

References:
[Matalon 1971] Matalon, R.; Cifonelli, J.A.; Dorfmann, A. L-Iduronidase in cultured human fibroblasts and liver (1971), Biochem. Biophys. Res. Commun., 42, 340-345.
[Weissmann 1972] Weissmann, B.; Santiago, R. alpha-L-Iduronidase in lysosomal extracts (1972), Biochem. Biophys. Res. Commun., 46, 1430-1433.
[Hall 1993] Hall, C.W.; Neufeld, E.F. alpha-L-iduronidase activity in cultured skin fibroblasts and amniotic fluid cells (1993), Arch. Biochem. Biophys., 158, 817-821.
[Shapiro 1976] Shapiro, L.J.; Hall, C.W.; Leder, I.G.; Neufeld, E.F. The relationship of alpha-L-iduronidase and hurler corrective faktor (1976), Arch. Biochem. Biophys., 172, 156-161.
[Rome 1978] Rome, L.H.; Garvin, A.J.; Neufeld, E.F. Human kidney alpha-L-iduronidase: purification and characterization (1978), Arch. Biochem. Biophys., 189, 344-353.
[Clements 1989] Clements, P.R.; Brooks, D.A.; McCourt, P.A.G.; Hopwood, J.J. Immunopurification and characterization of human alpha-L-iduronidase with the use of monoclonal antibodies (1989), Biochem. J., 259, 199-208.
[Ohshita 1989] Ohshita, T.; Sakuda, H.; Nakasone, S.; Iwamasa, T. Purification, characterization and localization of pig liver alpha-L-iduronidase (1989), Eur. J. Biochem., 179, 201-207.
[Myerowitz R.; Neufeld 1981] Myerowitz R.; Neufeld, E.F. Maturation of alpha-L-iduronidase in cultured human fibroblasts (1981), J. Biol. Chem., 256, 3044-3048.
[Clements 1985a] Clements, P.R.; Brooks, D.A.; Saccone, G.T.P; Hopwood, J.J. Human alpha-L-iduronidase. 1. purification, monoclonal antibody production, native and subunit molecular mass (1985), Eur. J. Biochem., 152, 21-28.
[Clements 1985b] Clements, P.R.; Muller, V.; Hopwood, J.J. Human alpha-L-iduronidase. 2. catalytic properties (1985), Eur. J. Biochem., 152, 29-34.
[Schuchmann 1984a] Schuchmann, E.H.; Astrin, K.H.; Aula, P.; Desnick, R.J. Regional assignment of the structural gene for human alpha-L-iduronidase (1984), Proc. Natl. Acad. Sci. USA, 81, 1169-1173.
[Schuchmann 1984b] Schuchmann, E.H.; Guzmann, N.A.; Desnick, R.J. Human alpha-L-iduronidase. I. Purification and properties of the high uptake (higher molecular weight) and the low uptake (processed) forms (1984), J. Biol. Chem., 259, 3132-3140.
[Rome 1982] Rome, L.H. alpha-L-Iduronidase from human kidney (1982), Methods Enzymol., 83, 578-583.
[Kosaka 1980] Kosaka, H.; Isemura, M.; Ono, T.; Nishimura, Y.; Kato, K. Studies on the alpha-L-iduronidase activity of beta-glucuronidase preparations from bovine liver, rat liver, and rat preputial gland (1980), J. Biochem., 88, 69-75.
[Freeman 1992] Freeman, C.; Hopwood, J.J. Human alpha-L-iduronidase. Catalytic properties and an integrated role in the lysosomal degradation of heparan sulphate (1992), Biochem. J., 282, 899-908.
[Stoltzfus 1992] Stoltzfus, L.J.; Sosa-Pineda, B.; Moskowitz, S.M.; Menon, K.P.; Dlott, B.; Hooper, L.; Teplow, D.B.; Shull, R.M.; Neufeld, E.F. Cloning and characterization of cDNA encoding canine alpha-L-iduronidase (1992), J. Biol. Chem., 267, 6570-6575.
[Unger 1994] Unger, E.G.; Durrant, J.; Anson, D.S.; Hopwood, J.J. Recombinant alpha-L-iduronidase: characterization of the purified enzyme and correction of mucopolysaccharidosis type I fibroblasts (1994), Biochem. J., 304, 43-49.
[Brooks 1992] Brooks, D.A.; Harper, G.S.; Gibson, G.J.; Ashton, L.J.; Taylor, J.A.; McCourt, P.A.D.; Freeman, C.; Clements, P.R.; Hoffmann, J.W.; Hopwood, J.J. Hurler Syndrome: a patient with abnormally high levels of alpha-L-iduronidase (1992), Biochem. Med. Metab. Biol., 47, 211-220.
[Kakkis 1994] Kakkis, E.D.; Matynia, A.; Jonas, A.J.; Neufeld, E.F. Overexpression of the human lysosomal enzyme alpha-L-iduronidase in chinese hamster ovary cells (1994), Protein Expr. Purif., 5, 225-232.
[Stewart 1997] Stewart, K.; Brown, O.A.; Morelli, A.E.; Fairbairn, L.J.; Lashford, L.S.; Cooper, A.; Hatton, C.E.; Dexter, T.M.; Castro, M.G.; Lowenstein, P.R. Uptake of alpha-(L)-iduronidase produced by retrovirally transduced fibroblasts into neuronal and glial cells in vitro (1997), Gene Ther., 4, 63-75.
[Sakuda 1990] Sakuda, H.; Kusaba, A.; Ohshita, T.; Iwamasw, T. Tissue and cellular distribution of alpha-L-iduronidase in the pig (1990), J. Histochem. Cytochem., 38, 785-792.
[Mandelli 2002a] Mandelli, J.; Wajner, A.; Pires, R.F.; Giugliani, R.; Coelho, J.C. Detection of mucopolysaccharidosis type I heterozygotes based on the biochemical characteristics of leukocyte alpha-L-iduronidase (2002), Arch. Med. Res., 33, 20-24.
[Nieman 2003] Nieman, C.E.; Wong, A.W.; He, S.; Clarke, L.; Hopwood, J.J.; Withers, S.G. Family 39 alpha-L-iduronidases and beta-D-xylosidases react through similar glycosyl-enzyme intermediates: Identification of the human iduronidase nucleophile (2003), Biochemistry, 42, 8054-8065.
[Hein 2003] Hein, L.K.; Hopwood, J.J.; Clements, P.R.; Brooks, D.A. The alpha-L-iduronidase mutations R89Q and R89W result in an attenuated mucopolysaccharidosis type I clinical presentation (2003), Biochim. Biophys. Acta, 1639, 95-103.
[Mandelli 2002b] Mandelli, J.; Wajner, A.; Pires, R.; Giugliani, R.; Coelho, J.C. Effect of CuCl2, NaCl and EDTA on the enzyme alpha-L-iduronidase in the plasma of normal individuals and heterozygotes for MPS I (2002), Clin. Chim. Acta, 318, 83-89.
[Brooks 2001] Brooks, D.A.; Fabrega, S.; Hein, L.K.; Parkinson, E.J.; Durand, P.; Yogalingam, G.; Matte, U.; Giugliani, R.; Dasvarma, A.; Eslahpazire, J.; Henrissat, B.; Mornon, J.P.; Hopwood, J.J.; Lehn, P. Glycosidase active site mutations in human alpha-L-iduronidase (2001), Glycobiology, 11, 741-750.
[Kloska 2005] Kloska, A.; Bohdanowicz, J.; Konopa, G.; Tylki-Szym?ska, A.; Jakobkiewicz-Banecka, J.; Czartoryska, B.; Liberek, A.; Wegrzyn, A.; Wegrzyn, G. Changes in hair morphology of mucopolysaccharidosis I patients treated with recombinant human alpha-L-iduronidase (laronidase, Aldurazyme) (2005), Am. J. Med. Genet. A, 139, 199-203.
[Yogalingam 2004] Yogalingam, G.; Guo, X.H.; Muller, V.J.; Brooks, D.A.; Clements, P.R.; Kakkis, E.D.; Hopwood, J.J. Identification and molecular characterization of alpha-L-iduronidase mutations present in mucopolysaccharidosis type I patients undergoing enzyme replacement therapy (2004), Hum. Mutat., 24, 199-207.
[Prince 2004] Prince, W.S.; McCormick, L.M.; Wendt, D.J.; Fitzpatrick, P.A.; Schwartz, K.L.; Aguilera, A.I.; Koppaka, V.; Christianson, T.M.; Vellard, M.C.; Pavloff, N.; Lemontt, J.F.; Qin, M.; Starr, C.M.; Bu, G.; Zankel, T.C. Lipoprotein receptor binding, cellular uptake, and lysosomal delivery of fusions between the receptor-associated protein (RAP) and alpha-L-iduronidase or acid alpha-glucosidase (2004), J. Biol. Chem., 279, 35037-35046.
[Laradi 2005] Laradi, S.; Tukel, T.; Erazo, M.; Shabbeer, J.; Chkioua, L.; Khedhiri, S.; Ferchichi, S.; Chaabouni, M.; Miled, A.; Desnick, R.J. Mucopolysaccharidosis I: alpha-L-iduronidase mutations in three tunisian families (2005), J. Inherit. Metab. Dis., 28, 1019-1026.
[Hein 2004] Hein, L.K.; Bawden, M.; Muller, V.J.; Sillence, D.; Hopwood, J.J.; Brooks, D.A. alpha-L-Iduronidase premature stop codons and potential read-through in mucopolysaccharidosis type I patients (2004), J. Mol. Biol., 338, 453-462.
[Rempel 2005] Rempel, B.P.; Clarke, L.A.; Withers, S.G. A homology model for human alpha-L-iduronidase: insights into human disease (2005), Mol. Genet. Metab., 85, 28-37.
[Belichenko 2005] Belichenko, P.V.; Dickson, P.I.; Passage, M.; Jungles, S.; Mobley, W.C.; Kakkis, E.D. Penetration, diffusion, and uptake of recombinant human alpha-L-iduronidase after intraventricular injection into the rat brain (2005), Mol. Genet. Metab., 86, 141-149.
[Wang 2008] Wang, D.; Worsham, D.N.; Pan, D. Co-expression of MGMT(P140K) and alpha-L-iduronidase in primary hepatocytes from mucopolysaccharidosis type I mice enables efficient selection with metabolic correction (2008), J. Gene Med., 10, 249-259.
[Chen 2006] Chen, F.; Vitry, S.; Hocquemiller, M.; Desmaris, N.; Ausseil, J.; Heard, J.M. Alpha-L-iduronidase transport in neurites (2006), Mol. Genet. Metab., 87, 349-358.
[Chung 2007] Chung, S.; Ma, X.; Liu, Y.; Lee, D.; Tittiger, M.; Ponder, K.P. Effect of neonatal administration of a retroviral vector expressing alpha-L-iduronidase upon lysosomal storage in brain and other organs in mucopolysaccharidosis I mice (2007), Mol. Genet. Metab., 90, 181-192.
[Downing 2006] Downing, W.L.; Galpin, J.D.; Clemens, S.; Lauzon, S.M.; Samuels, A.L.; Pidkowich, M.S.; Clarke, L.A.; Kermode, A.R. Synthesis of enzymatically active human alpha-L-iduronidase in Arabidopsis cgl (complex glycan-deficient) seeds (2006), Plant Biotechnol. J., 4, 169-181.
[Pastores 2008] Pastores, G.M. Laronidase (Aldurazyme): enzyme replacement therapy for mucopolysaccharidosis type I (2008), Expert. Opin. Biol. Ther., 8, 1003-1009.
[Sugawara 2008] Sugawara, K.; Saito, S.; Ohno, K.; Okuyama, T.; Sakuraba, H. Structural study on mutant alpha-L-iduronidases: insight into mucopolysaccharidosis type I (2008), J. Hum. Genet., 53, 467-474.
[Kasper 2010] Kasper, D.C.; Iqbal, F.; Dvorakova, L.; Zeman, J.; Magner, M.; Bodamer, O.; Pollak, A.; Herkner, K.R.; Item, C.B. Rapid and accurate denaturating high performance liquid chromatography protocol for the detection of alpha-L-iduronidase mutations causing mucopolysaccharidosis type I (2010), Clin. Chim. Acta, 411, 345-350.
[Boado 2009] Boado, R.J.; Hui, E.K.; Lu, J.Z.; Pardridge, W.M. AGT-181: expression in CHO cells and pharmacokinetics, safety, and plasma iduronidase enzyme activity in Rhesus monkeys (2009), J. Biotechnol., 144, 135-141.
[Valayannopoulos 2010] Valayannopoulos, V.; Boddaert, N.; Barbier, V.; Le Merrer, M.; Caillaud, C.; de Lonlay, P. Cognitive and neuroradiological improvement in three patients with attenuated MPS I treated by laronidase (2010), Mol. Genet. Metab., 100, 20-23.
[Tylki-Szymanska 2010b] Tylki-Szymanska, A.; Rozdzynska, A.; Jurecka, A.; Marucha, J.; Czartoryska, B. Anthropometric data of 14 patients with mucopolysaccharidosis I: retrospective analysis and efficacy of recombinant human alpha-L-iduronidase (laronidase) (2010), Mol. Genet. Metab., 99, 10-17.
[Fu 2009] Fu, L.; Miao, Y.; Lo, S.; Seto, T.; Sun, S.; Xu, Z.; Clemens, S.; Clarke, L.; Kermode, A.; Jiang, L. Production and characterization of soluble human lysosomal enzyme ?-iduronidase with high activity from culture media of transgenic tobacco BY-2 cells (2009), Plant Sci., 177, 668-675.
[Galpin 2010] Galpin, J.; Clemens, S.; Kermode, A. The carboxy-terminal ER-retention motif, SEKDEL, influences the N-linked glycosylation of recombinant human ?-l-iduronidase but has little effect on enzyme activity in seeds of Brassica napus and Nicotiana tabacum (2010), Plant Sci., 178, 440-447.
[Sun 2011] Sun, L.; Li, C.; Song, X.; Zheng, N.; Zhang, H.; Dong, G. Three novel alpha-L-iduronidase mutations in 10 unrelated Chinese mucopolysaccharidosis type I families (2011), Genet. Mol. Biol., 34, 195-200.
[Vite 2011] Vite, C.H.; Wang, P.; Patel, R.T.; Walton, R.M.; Walkley, S.U.; Sellers, R.S.; Ellinwood, N.M.; Cheng, A.S.; White, J.T.; O’Neill, C.A.; Haskins, M. Biodistribution and pharmacodynamics of recombinant human alpha-L-iduronidase (rhIDU) in mucopolysaccharidosis type I-affected cats following multiple intrathecal administrations (2011), Mol. Genet. Metab., 103, 268-274.
[Maita 2012] Maita, N.; Taniguchi, H.; Sakuraba, H. Crystallization, X-ray diffraction analysis and SIRAS phasing of human alpha-L-iduronidase (2012), Acta Crystallogr. Sect. F, 68, 1363-1366.
[Baldo 2012] Baldo, G.; Quoos Mayer, F.; Burin, M.; Carrillo-Farga, J.; Matte, U.; Giugliani, R. Recombinant encapsulated cells overexpressing alpha-L-iduronidase correct enzyme deficiency in human mucopolysaccharidosis type I cells (2012), Cells Tissues Organs, 195, 323-329.
[Jung 2013] Jung, G.; Pabst, M.; Neumann, L.; Berger, A.; Lubec, G. Characterization of alpha-L-iduronidase (Aldurazyme) and its complexes (2013), J. Proteomics, 80, 26-33.
[Oussoren 2013] Oussoren, E.; Keulemans, J.; van Diggelen, O.P.; Oemardien, L.F.; Timmermans, R.G.; van der Ploeg, A.T.; Ruijter, G.J. Residual alpha-L-iduronidase activity in fibroblasts of mild to severe mucopolysaccharidosis type I patients (2013), Mol. Genet. Metab., 109, 377-381.
[Ou 2014] Ou, L.; Herzog, T.L.; Wilmot, C.M.; Whitley, C.B. Standardization of alpha-L-iduronidase enzyme assay with Michaelis-Menten kinetics (2014), Mol. Genet. Metab., 111, 113-115.
[Maita 2013] Maita, N.; Tsukimura, T.; Taniguchi, T.; Saito, S.; Ohno, K.; Taniguchi, H.; Sakuraba, H. Human alpha-L-iduronidase uses its own N-glycan as a substrate-binding and catalytic module (2013), Proc. Natl. Acad. Sci. USA, 110, 14628-14633.
[Cheng 2018] Cheng, W.C.; Lin, C.K.; Li, H.Y.; Chang, Y.C.; Lu, S.J.; Chen, Y.S.; Chang, S.Y. A combinatorial approach towards the synthesis of non-hydrolysable triazole-iduronic acid hybrid inhibitors of human alpha-L-iduronidase discovery of enzyme stabilizers for the potential treatment of MPSI (2018), Chem. Commun. (Camb.), 54, 2647-2650 .
[Artola 2018] Artola, M.; Kuo, C.L.; McMahon, S.A.; Oehler, V.; Hansen, T.; van der Lienden, M.; He, X.; van den Elst, H.; Florea, B.I.; Kermode, A.R.; van der Marel, G.A.; Gloster, T.M.; Codee, J.D.C.; Overkleeft, H.S.; Aerts, J.M.F.G. New irreversible alpha-L-iduronidase inhibitors and activity-based probes (2018), Chemistry, 24, 19081-19088 .
[Breier 2017] Breier, A.C.; Ce, J.; Mezzalira, J.; Daitx, V.V.; Moraes, V.C.; Goldim, M.P.S.; Coelho, J.C. alpha-L-iduronidase and arylsulfatase B in dried blood spots on filter paper Biochemical parameters and time stability (2017), Clin. Biochem., 50, 431-435 .
[Cardon 2019] Cardon, F.; Pallisse, R.; Bardor, M.; Caron, A.; Vanier, J.; Ele Ekouna, J.P.; Lerouge, P.; Boitel-Conti, M.; Guillet, M. Brassica rapa hairy root based expression system leads to the production of highly homogenous and reproducible profiles of recombinant human alpha-L-iduronidase (2019), Plant Biotechnol. J., 17, 505-516 .